L-rhamnose-binding lectin CSL3 (UniProt P86179, HMDBP13759)

Organism: Oncorhynchus keta
Specific function: L-rhamnose binding lectin. Has hemagglutinating activity towards rabbit erythrocytes, human type A erythrocytes, human type B erythrocytes, human type O erythrocytes and sheep erythrocytes. Hemagglutinating activity is inhibited by smooth-type lipopolysaccharide (LPS) from S.flexneri 1A, A.salmonicida and E.coli K12, but not by rough-type LPS from S.flexneri, E.coli K12 and E.coli EH100. Agglutinates E.coli K12 and B.subtilis.
Domains: Gal_Lectin (PF02140)

Associated metabolites:
Lipopolysaccharide

Gene Ontology:
Cellular component: cytoplasm; NLS-dependent protein nuclear import complex; female germ cell nucleus; cortical granule
Molecular function: melibiose binding; protein homodimerization activity; rhamnose binding; galactose binding